# References for The Cyanobacterial Porin (CBP) Family (TC 1.B.23)

Hansel, A. and M.H. Tadros. (1998). Characterization of two pore-forming proteins isolated from the outer membrane of Synechococcus PCC 6301. Curr. Microbiol. 36: 321-326.
Hansel, A., F. Pattus, U.J. Jürgens and M.H. Tadros (1998). Cloning and characterization of the genes coding for two porins in the unicellular cyanobacterium Synechococcus PCC 6301. Biochim. Biophys. Acta 1399: 31-39.
Kalmokoff, M.L., J.W. Austin, T.D. Cyr, M.A. Hefford, R.M. Teather, and L.B. Selinger. (2009). Physical and genetic characterization of an outer-membrane protein (OmpM1) containing an N-terminal S-layer-like homology domain from the phylogenetically Gram-positive gut anaerobe Mitsuokella multacida. Anaerobe 15: 74-81.
Kojima, S., K. Hayashi, S. Tochigi, T. Kusano, J. Kaneko, and Y. Kamio. (2016). Peptidoglycan-associated outer membrane protein Mep45 of rumen anaerobe Selenomonas ruminantium forms a non-specific diffusion pore via its C-terminal transmembrane domain. Biosci. Biotechnol. Biochem. 1-6. [Epub: Ahead of Print]
Lupas, A., H. Engelhardt, J. Peters, U. Santarius, S. Volker and W. Baumeister (1994). Domain structure of the Acetogenium kivui surface layer revealed by electron crystallography and sequence analysis. J. Bacteriol. 176: 1224-1233.
Omata, T., S. Gohta, Y. Takahashi, Y. Harano and S. Maeda (2001). Involvement of a CbbR homolog in low CO2-induced activation of the bicarbonate transporter operon in cyanobacteria. J. Bacteriol. 183: 1891-1898.
Qiu, G.W., W.J. Lou, C.Y. Sun, N. Yang, Z.K. Li, D.L. Li, S.S. Zang, F.X. Fu, D.A. Hutchins, H.B. Jiang, and B.S. Qiu. (2018). Outer Membrane Iron Uptake Pathways in the Model Cyanobacterium Synechocystis sp. Strain PCC 6803. Appl. Environ. Microbiol. 84:.
Smith, C.B. and D.E. Graham. (2008). Outer and inner membrane proteins compose an arginine-agmatine exchange system in Chlamydophila pneumoniae. J. Bacteriol. 190: 7431-7440.